Curated chemical-gene interactions, Comparative Toxicogenomics Database (part 21 of 72)
Organism: Homo sapiens

- [Air Pollutants results in increased abundance of the compound] which results in decreased expression of FAM217B mRNA (PMID 37586242)
- [[Gasoline co-treated with isobutyl alcohol] results in increased abundance of [the compound co-treated with Polycyclic Aromatic Hydrocarbons]] which results in decreased expression of FAM217B mRNA (PMID 29432896)
- [Air Pollutants results in increased abundance of the compound analog] which results in increased expression of FAM219A mRNA (PMID 38156290)
- [Air Pollutants results in increased abundance of the compound] which results in increased expression of FAM219A mRNA (PMID 38156290)
- [Air Pollutants results in increased abundance of the compound] which results in decreased expression of FAM220A mRNA (PMID 37586242)
- [Air Pollutants results in increased abundance of the compound analog] which results in increased expression of FAM221A mRNA (PMID 38156290)
- [Air Pollutants results in increased abundance of the compound] which results in increased expression of FAM221A mRNA (PMID 38156290)
- [Air Pollutants results in increased abundance of the compound] which results in increased expression of FAM222A-AS1 mRNA (PMID 37586242)
- [Air Pollutants results in increased abundance of the compound] which results in decreased expression of FAM228B mRNA (PMID 37586242)
- [Air Pollutants results in increased abundance of the compound] which results in increased expression of FAM228B mRNA (PMID 38156290)
- [Air Pollutants results in increased abundance of the compound] which results in increased expression of FAM238B mRNA (PMID 37586242)
- [Air Pollutants results in increased abundance of the compound] which results in increased expression of FAM238C mRNA (PMID 37586242)
- [Air Pollutants results in increased abundance of the compound analog] which results in increased expression of FAM241A mRNA (PMID 38156290)
- [Air Pollutants results in increased abundance of the compound] which results in decreased expression of FAM241A mRNA (PMID 37586242)
- [Air Pollutants results in increased abundance of the compound] which results in increased expression of FAM241B mRNA (PMID 38156290)
- [Air Pollutants results in increased abundance of the compound analog] which results in increased expression of FAM24B mRNA (PMID 38156290)
- [Air Pollutants results in increased abundance of the compound] which results in increased expression of FAM24B mRNA (PMID 38156290)
- [Air Pollutants results in increased abundance of the compound] which results in decreased expression of FAM43A mRNA (PMID 38156290)
- [[Gasoline co-treated with isobutyl alcohol] results in increased abundance of [the compound co-treated with Polycyclic Aromatic Hydrocarbons]] which results in decreased expression of FAM46B mRNA (PMID 29432896)
- [Air Pollutants results in increased abundance of the compound] which results in decreased expression of FAM50A mRNA (PMID 37586242)
- [Air Pollutants results in increased abundance of the compound] which affects the methylation of FAM50B gene (PMID 30055357)
- [Air Pollutants results in increased abundance of the compound] which results in increased expression of FAM53B mRNA (PMID 37586242)
- [Air Pollutants results in increased abundance of the compound] which results in decreased expression of FAM53C mRNA (PMID 37586242)
- [[Gasoline co-treated with 1-Butanol] results in increased abundance of [the compound co-treated with Polycyclic Aromatic Hydrocarbons]] which results in decreased expression of FAM65B mRNA (PMID 29432896)
- [[Gasoline co-treated with isobutyl alcohol] results in increased abundance of [the compound co-treated with Polycyclic Aromatic Hydrocarbons]] which results in decreased expression of FAM65B mRNA (PMID 29432896)
- [[Gasoline co-treated with 1-Butanol] results in increased abundance of [the compound co-treated with Polycyclic Aromatic Hydrocarbons]] which results in increased expression of FAM83A mRNA (PMID 29432896)
- [Gasoline results in increased abundance of [the compound co-treated with Polycyclic Aromatic Hydrocarbons]] which results in increased expression of FAM83A mRNA (PMID 29432896)
- [Air Pollutants results in increased abundance of the compound] which results in decreased expression of FAM83D mRNA (PMID 37586242, 38156290)
- [[Vehicle Emissions results in decreased abundance of the compound] which co-treated with Allergens] results in increased expression of FAM83D mRNA (PMID 38851342)
- [Air Pollutants results in increased abundance of the compound] which results in increased expression of FAM83E mRNA (PMID 37586242)
- [Air Pollutants results in increased abundance of the compound] which results in increased expression of FAM83G mRNA (PMID 38156290)
- [Air Pollutants results in increased abundance of the compound] which results in increased expression of FAM83H mRNA (PMID 37586242)
- [[Gasoline co-treated with 1-Butanol] results in increased abundance of [the compound co-treated with Polycyclic Aromatic Hydrocarbons]] which results in increased expression of FAM83H mRNA (PMID 29432896)
- [Gasoline results in increased abundance of [the compound co-treated with Polycyclic Aromatic Hydrocarbons]] which results in increased expression of FAM83H mRNA (PMID 29432896)
- [Air Pollutants results in increased abundance of the compound] which results in increased expression of FAM86B3P mRNA (PMID 38156290)
- [Air Pollutants results in increased abundance of the compound analog] which results in increased expression of FAM89A mRNA (PMID 38156290)
- [Air Pollutants results in increased abundance of the compound] which results in increased expression of FAM89A mRNA (PMID 38156290)
- [Air Pollutants results in increased abundance of the compound] which results in decreased expression of FAM8A1 mRNA (PMID 37586242)
- [[Gasoline co-treated with isobutyl alcohol] results in increased abundance of [the compound co-treated with Polycyclic Aromatic Hydrocarbons]] which results in increased expression of FAM98A mRNA (PMID 29432896)
- [Air Pollutants results in increased abundance of the compound] which results in decreased expression of FAM98B mRNA (PMID 37586242)
- [Gasoline results in increased abundance of [the compound co-treated with Polycyclic Aromatic Hydrocarbons]] which results in decreased expression of FANCD2 mRNA (PMID 29432896)
- the compound results in increased expression of and results in increased ubiquitination of FANCD2 protein (PMID 37483094)
- [[Gasoline co-treated with isobutyl alcohol] results in increased abundance of [the compound co-treated with Polycyclic Aromatic Hydrocarbons]] which results in decreased expression of FANCE mRNA (PMID 29432896)
- the compound results in increased expression of and results in increased ubiquitination of FANCI protein (PMID 37483094)
- [Air Pollutants results in increased abundance of the compound] which results in decreased expression of FANCL mRNA (PMID 37586242)
- [[Gasoline co-treated with isobutyl alcohol] results in increased abundance of [the compound co-treated with Polycyclic Aromatic Hydrocarbons]] which results in decreased expression of FANCL mRNA (PMID 29432896)
- [Gasoline results in increased abundance of [the compound co-treated with Polycyclic Aromatic Hydrocarbons]] which results in decreased expression of FANCL mRNA (PMID 29432896)
- [Air Pollutants results in increased abundance of the compound] which results in decreased expression of FAP mRNA (PMID 37586242, 38156290)
- [Air Pollutants results in increased abundance of the compound] which results in decreased expression of FAR1 mRNA (PMID 37586242)
- [Air Pollutants results in increased abundance of the compound] which results in increased expression of FAR2 mRNA (PMID 38156290)
- [Vehicle Emissions results in increased abundance of the compound] which results in increased expression of FAR2 mRNA (PMID 36877189)
- [Air Pollutants results in increased abundance of the compound] which results in increased expression of FAR2P2 mRNA (PMID 37586242)
- [Air Pollutants results in increased abundance of the compound] which results in decreased expression of FAS mRNA (PMID 26298100, 37586242)
- [Air Pollutants results in increased abundance of the compound analog] which results in decreased expression of FASN mRNA (PMID 38156290)
- [Air Pollutants results in increased abundance of the compound] which results in decreased expression of FASN mRNA (PMID 38156290)
- [Air Pollutants results in increased abundance of the compound] which results in increased expression of FASN mRNA (PMID 37586242)
- [Air Pollutants results in increased abundance of the compound] which results in decreased expression of FASTKD1 mRNA (PMID 37586242)
- [Air Pollutants results in increased abundance of the compound] which results in decreased expression of FASTKD3 mRNA (PMID 37586242)
- [Air Pollutants results in increased abundance of the compound] which results in decreased expression of FAT1 mRNA (PMID 37586242, 38156290)
- [Air Pollutants results in increased abundance of the compound analog] which results in decreased expression of FAT2 mRNA (PMID 38156290)
- [Air Pollutants results in increased abundance of the compound] which results in decreased expression of FAT2 mRNA (PMID 38156290)
- [Air Pollutants results in increased abundance of the compound analog] which results in decreased expression of FAT4 mRNA (PMID 38156290)
- [Air Pollutants results in increased abundance of the compound] which results in decreased expression of FAT4 mRNA (PMID 38156290)
- [Vehicle Emissions results in increased abundance of the compound] which results in decreased expression of FAU mRNA (PMID 36877189)
- [Air Pollutants results in increased abundance of the compound analog] which results in decreased expression of FAXDC2 mRNA (PMID 38156290)
- [Air Pollutants results in increased abundance of the compound] which results in decreased expression of FAXDC2 mRNA (PMID 38156290)
- [Vehicle Emissions results in increased abundance of the compound] which results in decreased expression of FBL mRNA (PMID 36877189)
- [Air Pollutants results in increased abundance of the compound] which results in decreased expression of FBLL1 mRNA (PMID 38200189)
- [Air Pollutants results in increased abundance of the compound] which results in increased expression of FBLN1 mRNA (PMID 37586242)
- [[Gasoline co-treated with 1-Butanol] results in increased abundance of [the compound co-treated with Polycyclic Aromatic Hydrocarbons]] which results in increased expression of FBLN1 mRNA (PMID 29432896)
- [Air Pollutants results in increased abundance of the compound analog] which results in decreased expression of FBLN2 mRNA (PMID 38156290)
- [Air Pollutants results in increased abundance of the compound] which results in decreased expression of FBLN2 mRNA (PMID 38156290)
- [Air Pollutants results in increased abundance of the compound analog] which results in decreased expression of FBN1 mRNA (PMID 38156290)
- [Air Pollutants results in increased abundance of the compound] which results in decreased expression of FBN1 mRNA (PMID 37586242, 38156290)
- [Vehicle Emissions results in increased abundance of the compound] which results in increased expression of FBP1 mRNA (PMID 31099309)
- [Air Pollutants results in increased abundance of the compound] which results in increased expression of FBRS mRNA (PMID 37586242)
- [Vehicle Emissions results in increased abundance of the compound] which results in decreased expression of FBXL12 mRNA (PMID 36877189)
- [Air Pollutants results in increased abundance of the compound] which results in decreased expression of FBXL15 mRNA (PMID 38156290)
- [Air Pollutants results in increased abundance of the compound] which results in decreased expression of FBXL3 mRNA (PMID 37586242)
- [Air Pollutants results in increased abundance of the compound] which results in decreased expression of FBXL4 mRNA (PMID 37586242)
- [Air Pollutants results in increased abundance of the compound] which results in decreased expression of FBXL5 mRNA (PMID 37586242)
- [[Gasoline co-treated with 1-Butanol] results in increased abundance of [the compound co-treated with Polycyclic Aromatic Hydrocarbons]] which results in increased expression of FBXL5 mRNA (PMID 29432896)
- [Air Pollutants results in increased abundance of the compound analog] which results in decreased expression of FBXL7 mRNA (PMID 38156290)
- [Air Pollutants results in increased abundance of the compound] which results in decreased expression of FBXL7 mRNA (PMID 38156290)
- 2-methyl-2H-pyrazole-3-carboxylic acid (2-methyl-4-o-tolylazophenyl)amide inhibits the reaction [the compound results in decreased expression of FBXL9P mRNA] (PMID 28655636)
- [Air Pollutants results in increased abundance of the compound] which results in decreased expression of FBXO15 mRNA (PMID 38156290)
- [Air Pollutants results in increased abundance of the compound] which results in increased expression of FBXO16 mRNA (PMID 38156290)
- [Air Pollutants results in increased abundance of the compound] which results in decreased expression of FBXO17 mRNA (PMID 37586242)
- [Air Pollutants results in increased abundance of the compound] which results in decreased expression of FBXO2 mRNA (PMID 38156290)
- [[Gasoline co-treated with Ethanol] results in increased abundance of [the compound co-treated with Polycyclic Aromatic Hydrocarbons]] which results in increased expression of FBXO2 mRNA (PMID 29432896)
- [[Gasoline co-treated with isobutyl alcohol] results in increased abundance of [the compound co-treated with Polycyclic Aromatic Hydrocarbons]] which results in increased expression of FBXO2 mRNA (PMID 29432896)
- [Air Pollutants results in increased abundance of the compound] which results in decreased expression of FBXO22 mRNA (PMID 37586242)
- [Air Pollutants results in increased abundance of the compound] which results in decreased expression of FBXO3 mRNA (PMID 37586242)
- [Air Pollutants results in increased abundance of the compound] which results in decreased expression of FBXO30 mRNA (PMID 37586242)
- [Air Pollutants results in increased abundance of the compound analog] which results in decreased expression of FBXO32 mRNA (PMID 38156290)
- [Air Pollutants results in increased abundance of the compound] which results in decreased expression of FBXO32 mRNA (PMID 38156290)
- [Air Pollutants results in increased abundance of the compound] which results in decreased expression of FBXO33 mRNA (PMID 37586242)
- [Vehicle Emissions results in increased abundance of the compound] which results in increased expression of FBXO34 mRNA (PMID 36877189)
- [Air Pollutants results in increased abundance of the compound analog] which results in increased expression of FBXO4 mRNA (PMID 38156290)
- [Air Pollutants results in increased abundance of the compound] which results in increased expression of FBXO4 mRNA (PMID 38156290)
- [Air Pollutants results in increased abundance of the compound] which results in decreased expression of FBXO46 mRNA (PMID 37586242)
- [Air Pollutants results in increased abundance of the compound] which results in decreased expression of FBXO5 mRNA (PMID 37586242, 38156290)
- [Air Pollutants results in increased abundance of the compound] which results in decreased expression of FBXO6 mRNA (PMID 37586242)
- [Air Pollutants results in increased abundance of the compound] which results in increased expression of FBXO7 mRNA (PMID 38200189)
- [Air Pollutants results in increased abundance of the compound] which results in decreased expression of FBXO8 mRNA (PMID 37586242)
- [Air Pollutants results in increased abundance of the compound] which results in increased expression of FBXW10B mRNA (PMID 38156290)
- [Air Pollutants results in increased abundance of the compound] which results in increased expression of FBXW4 mRNA (PMID 38156290)
- [[Gasoline co-treated with isobutyl alcohol] results in increased abundance of [the compound co-treated with Polycyclic Aromatic Hydrocarbons]] which results in increased expression of FBXW5 mRNA (PMID 29432896)
- [Air Pollutants results in increased abundance of the compound] which results in increased expression of FBXW8 mRNA (PMID 38156290)
- [Vehicle Emissions results in increased abundance of the compound] which results in increased expression of FBXW8 mRNA (PMID 36877189)
- [Gasoline results in increased abundance of [the compound co-treated with Polycyclic Aromatic Hydrocarbons]] which results in increased expression of FCAR mRNA (PMID 29432896)
- [Air Pollutants results in increased abundance of the compound] which results in decreased expression of FCER1G mRNA (PMID 38200189)
- GSTM1 mutant form promotes the reaction [the compound results in increased expression of FCER2] (PMID 21169129)
- HBA1 alternative form promotes the reaction [the compound results in increased expression of FCER2] (PMID 21169129)
- [Air Pollutants results in increased abundance of the compound] which results in decreased expression of FCGR3B mRNA (PMID 38200189)
- oxidized-L-alpha-1-palmitoyl-2-arachidonoyl-sn-glycero-3-phosphorylcholine promotes the reaction [the compound affects the expression of FCGRT mRNA] (PMID 17655762)
- the compound promotes the reaction [oxidized-L-alpha-1-palmitoyl-2-arachidonoyl-sn-glycero-3-phosphorylcholine affects the expression of FCGRT mRNA] (PMID 17655762)
- [Air Pollutants results in increased abundance of the compound analog] which results in increased expression of FCMR mRNA (PMID 38156290)
- [Air Pollutants results in increased abundance of the compound] which results in increased expression of FCMR mRNA (PMID 38156290)
- [[Gasoline co-treated with 1-Butanol] results in increased abundance of [the compound co-treated with Polycyclic Aromatic Hydrocarbons]] which results in increased expression of FCMR mRNA (PMID 29432896)
- [Air Pollutants results in increased abundance of the compound] which results in decreased expression of FCN1 mRNA (PMID 38200189)
- [[Gasoline co-treated with 1-Butanol] results in increased abundance of [the compound co-treated with Polycyclic Aromatic Hydrocarbons]] which results in decreased expression of FDFT1 mRNA (PMID 29432896)
- [[Gasoline co-treated with Ethanol] results in increased abundance of [the compound co-treated with Polycyclic Aromatic Hydrocarbons]] which results in decreased expression of FDFT1 mRNA (PMID 29432896)
- [Gasoline results in increased abundance of [the compound co-treated with Polycyclic Aromatic Hydrocarbons]] which results in decreased expression of FDFT1 mRNA (PMID 29432896)
- [Air Pollutants results in increased abundance of the compound] which results in decreased expression of FDX1 mRNA (PMID 37586242)
- [Vehicle Emissions results in increased abundance of the compound] which results in increased expression of FDXR mRNA (PMID 36877189)
- [Air Pollutants results in increased abundance of the compound] which results in decreased expression of FECH mRNA (PMID 37586242)
- [Vehicle Emissions results in increased abundance of the compound] which results in increased expression of FECH mRNA (PMID 36877189)
- [Air Pollutants results in increased abundance of the compound] which results in decreased expression of FEM1C mRNA (PMID 37586242)
- [Air Pollutants results in increased abundance of the compound] which results in decreased expression of FEN1 mRNA (PMID 37586242)
- [Air Pollutants results in increased abundance of the compound analog] which results in decreased expression of FER1L4 mRNA (PMID 38156290)
- [Air Pollutants results in increased abundance of the compound] which results in decreased expression of FER1L4 mRNA (PMID 38156290)
- [Air Pollutants results in increased abundance of the compound] which results in decreased expression of FERD3L mRNA (PMID 38200189)
- [Air Pollutants results in increased abundance of the compound] which results in decreased expression of FERMT2 mRNA (PMID 37586242)
- oxidized-L-alpha-1-palmitoyl-2-arachidonoyl-sn-glycero-3-phosphorylcholine promotes the reaction [the compound affects the expression of FERMT2 mRNA] (PMID 17655762)
- the compound promotes the reaction [oxidized-L-alpha-1-palmitoyl-2-arachidonoyl-sn-glycero-3-phosphorylcholine affects the expression of FERMT2 mRNA] (PMID 17655762)
- [[Gasoline co-treated with 1-Butanol] results in increased abundance of [the compound co-treated with Polycyclic Aromatic Hydrocarbons]] which results in increased expression of FEZ1 mRNA (PMID 29432896)
- [[Gasoline co-treated with Ethanol] results in increased abundance of [the compound co-treated with Polycyclic Aromatic Hydrocarbons]] which results in increased expression of FEZ1 mRNA (PMID 29432896)
- [[Gasoline co-treated with isobutyl alcohol] results in increased abundance of [the compound co-treated with Polycyclic Aromatic Hydrocarbons]] which results in increased expression of FEZ1 mRNA (PMID 29432896)
- [Gasoline results in increased abundance of [the compound co-treated with Polycyclic Aromatic Hydrocarbons]] which results in increased expression of FEZ1 mRNA (PMID 29432896)
- [Vehicle Emissions results in increased abundance of the compound] which results in decreased expression of FEZ2 mRNA (PMID 36877189)
- [Air Pollutants results in increased abundance of the compound] which affects the methylation of FEZF2 gene (PMID 38723642)
- [Air Pollutants results in increased abundance of the compound] which results in decreased expression of FGB mRNA (PMID 38156290)
- [Air Pollutants results in increased abundance of the compound] which results in increased expression of FGB mRNA (PMID 37586242)
- [Air Pollutants results in increased abundance of the compound] which results in increased expression of FGD1 mRNA (PMID 38156290)
- [Air Pollutants results in increased abundance of the compound] which results in increased expression of FGD3 mRNA (PMID 37586242)
- [Air Pollutants results in increased abundance of the compound] which results in decreased expression of FGD4 mRNA (PMID 38156290)
- [Air Pollutants results in increased abundance of the compound] which results in decreased expression of FGD5-AS1 mRNA (PMID 37586242)
- [Air Pollutants results in increased abundance of the compound] which results in decreased expression of FGD6 mRNA (PMID 38156290)
- [Air Pollutants results in increased abundance of the compound analog] which results in decreased expression of FGF1 mRNA (PMID 38156290)
- [Air Pollutants results in increased abundance of the compound] which results in decreased expression of FGF1 mRNA (PMID 38156290)
- [Air Pollutants results in increased abundance of the compound] which results in decreased methylation of FGF1 gene (PMID 36442402)
- [Air Pollutants results in increased abundance of the compound] which results in increased expression of FGF1 mRNA (PMID 36442402)
- [Vehicle Emissions results in increased abundance of the compound] which results in increased expression of FGF1 mRNA (PMID 36877189)
- [Air Pollutants results in increased abundance of the compound] which results in decreased methylation of FGF11 gene (PMID 36442402)
- [Air Pollutants results in increased abundance of the compound] which results in decreased expression of FGF18 mRNA (PMID 38156290)
- [Air Pollutants results in increased abundance of the compound] which results in increased expression of FGF2 mRNA (PMID 38156290)
- [Peanut Oil results in increased abundance of the compound] which results in decreased secretion of FGF2 protein (PMID 31026735)
- [Air Pollutants results in increased abundance of the compound] which results in increased expression of FGF8 mRNA (PMID 37586242)
- 2-(2-amino-3-methoxyphenyl)-4H-1-benzopyran-4-one inhibits the reaction [the compound results in increased expression of FGF9 mRNA] (PMID 20464547)
- 4-(4-fluorophenyl)-2-(4-hydroxyphenyl)-5-(4-pyridyl)imidazole inhibits the reaction [the compound results in increased expression of FGF9 mRNA] (PMID 20464547)
- [Air Pollutants results in increased abundance of the compound] which results in decreased methylation of FGF9 gene (PMID 36442402)
- [Air Pollutants results in increased abundance of the compound] which results in increased expression of FGF9 mRNA (PMID 36442402)
- [Air Pollutants results in increased abundance of the compound] which results in decreased expression of FGFBP1 mRNA (PMID 38156290)
- [Air Pollutants results in increased abundance of the compound] which results in increased expression of FGFR1 mRNA (PMID 36442402)
- [Air Pollutants results in increased abundance of the compound analog] which results in decreased expression of FGFR2 mRNA (PMID 38156290)
- [Air Pollutants results in increased abundance of the compound] which results in decreased expression of FGFR2 mRNA (PMID 38156290)
- [Air Pollutants results in increased abundance of the compound] which results in decreased methylation of FGFR2 gene (PMID 36442402)
- [Air Pollutants results in increased abundance of the compound] which results in increased expression of FGFR2 mRNA (PMID 36442402)
- [Vehicle Emissions results in increased abundance of the compound] which results in increased expression of FGFR2 mRNA (PMID 36877189)
- [Air Pollutants results in increased abundance of the compound analog] which results in decreased expression of FGFR3 mRNA (PMID 38156290)
- [Air Pollutants results in increased abundance of the compound] which results in decreased expression of FGFR3 mRNA (PMID 38156290)
- [Air Pollutants results in increased abundance of the compound] which results in increased expression of FGFR3 mRNA (PMID 37586242)
- [[Gasoline co-treated with 1-Butanol] results in increased abundance of [the compound co-treated with Polycyclic Aromatic Hydrocarbons]] which results in increased expression of FGFR3 mRNA (PMID 29432896)
- [[Gasoline co-treated with Ethanol] results in increased abundance of [the compound co-treated with Polycyclic Aromatic Hydrocarbons]] which results in increased expression of FGFR3 mRNA (PMID 29432896)
- [[Gasoline co-treated with isobutyl alcohol] results in increased abundance of [the compound co-treated with Polycyclic Aromatic Hydrocarbons]] which results in increased expression of FGFR3 mRNA (PMID 29432896)
- [Gasoline results in increased abundance of [the compound co-treated with Polycyclic Aromatic Hydrocarbons]] which results in increased expression of FGFR3 mRNA (PMID 29432896)
- [Air Pollutants results in increased abundance of the compound] which results in decreased methylation of FGFR4 gene (PMID 36442402)
- [Air Pollutants results in increased abundance of the compound] which results in increased expression of FGFR4 mRNA (PMID 36442402)
- [Air Pollutants results in increased abundance of the compound] which results in increased expression of FGFRL1 mRNA (PMID 37586242)
- [Air Pollutants results in increased abundance of the compound analog] which results in decreased expression of FGG mRNA (PMID 38156290)
- [Air Pollutants results in increased abundance of the compound] which results in decreased expression of FGG mRNA (PMID 38156290)
- [Air Pollutants results in increased abundance of the compound] which results in increased expression of FGG mRNA (PMID 37586242)
- [[Gasoline co-treated with isobutyl alcohol] results in increased abundance of [the compound co-treated with Polycyclic Aromatic Hydrocarbons]] which results in increased expression of FGL1 mRNA (PMID 29432896)
- [Air Pollutants results in increased abundance of the compound] which results in decreased expression of FH mRNA (PMID 37586242)
- [Air Pollutants results in increased abundance of the compound analog] which results in decreased expression of FHIP1A mRNA (PMID 38156290)
- [Air Pollutants results in increased abundance of the compound] which results in decreased expression of FHL2 mRNA (PMID 37586242)
- [Air Pollutants results in increased abundance of the compound analog] which results in decreased expression of FHOD1 mRNA (PMID 38156290)
- [Air Pollutants results in increased abundance of the compound] which results in decreased expression of FHOD1 mRNA (PMID 38156290)
- [Air Pollutants results in increased abundance of the compound] which results in decreased expression of FHOD3 mRNA (PMID 37586242)
- [Air Pollutants results in increased abundance of the compound analog] which results in decreased expression of FIBIN mRNA (PMID 38156290)
- [Air Pollutants results in increased abundance of the compound] which results in decreased expression of FIBIN mRNA (PMID 38156290)
- [Air Pollutants results in increased abundance of the compound] which results in decreased expression of FIBP mRNA (PMID 37586242)
- [Air Pollutants results in increased abundance of the compound] which results in increased expression of FICD mRNA (PMID 38156290)
- [Air Pollutants results in increased abundance of the compound] which results in decreased expression of FIG4 mRNA (PMID 37586242)
- [Vehicle Emissions results in increased abundance of the compound] which results in decreased expression of FIG4 mRNA (PMID 36877189)
- [Air Pollutants results in increased abundance of the compound analog] which results in decreased expression of FILIP1L mRNA (PMID 38156290)
- [Air Pollutants results in increased abundance of the compound] which results in decreased expression of FILIP1L mRNA (PMID 26382838, 38156290)
- [Air Pollutants results in increased abundance of the compound] which results in decreased expression of FIRRM mRNA (PMID 37586242)
- [Air Pollutants results in increased abundance of the compound] which results in decreased expression of FIS1 mRNA (PMID 37586242)
- [Air Pollutants results in increased abundance of the compound analog] which results in decreased expression of FJX1 mRNA (PMID 38156290)
- [Air Pollutants results in increased abundance of the compound] which results in decreased expression of FJX1 mRNA (PMID 38156290)
- [Air Pollutants results in increased abundance of the compound] which results in increased expression of FKBP10 mRNA (PMID 37586242)

Compound: Particulate Matter (MeSH D052638)
